Module: Thiamine biosynthesis, pyridoxal-5P => TMP/thiamine/TPP
KEGG module M00898
Class: Pathway modules > Metabolism of cofactors and vitamins > Cofactor and vitamin metabolism

## Reaction steps
1) Glycine + NAD+ => ADP-5-ethyl-4-methylthiazole-2-carboxylate. NAD+ + Glycine + [Protein]-L-cysteine <=> ADP-5-ethyl-4-methylthiazole-2-carboxylate + Nicotinamide + [Protein]-dehydroalanine + 3 H2O (R10685, EC 2.4.2.60); catalysed by cysteine-dependent adenosine diphosphate thiazole synthase (THI4, THI1, K03146). Genes: budding yeast THI4; Arabidopsis THI1.
2) ADP-5-ethyl-4-methylthiazole-2-carboxylate => 2-(2-Carboxy-4-methylthiazol-5-yl)ethyl phosphate. ADP-5-ethyl-4-methylthiazole-2-carboxylate + H2O <=> 2-(2-Carboxy-4-methylthiazol-5-yl)ethyl phosphate + AMP (R10711).
3) New starting compound: Pyridoxal phosphate => 4-Amino-2-methyl-5-(phosphooxymethyl)pyrimidine. Pyridoxal phosphate + L-Histidine <=> 4-Amino-2-methyl-5-(phosphooxymethyl)pyrimidine (R10686); catalysed by pyrimidine precursor biosynthesis enzyme (THI5, K18278). Genes: budding yeast THI13, THI5, THI11, THI12.
4) 4-Amino-2-methyl-5-(phosphooxymethyl)pyrimidine => 4-Amino-5-hydroxymethyl-2-methylpyrimidine diphosphate. ATP + 4-Amino-2-methyl-5-(phosphooxymethyl)pyrimidine <=> ADP + 4-Amino-5-hydroxymethyl-2-methylpyrimidine diphosphate (R04509, EC 2.7.4.7); catalysed by hydroxymethylpyrimidine/phosphomethylpyrimidine kinase / thiaminase (THI20, K00877). Genes: budding yeast THI20, THI21.
5) 4-Amino-5-hydroxymethyl-2-methylpyrimidine diphosphate + 2-(2-Carboxy-4-methylthiazol-5-yl)ethyl phosphate => Thiamin monophosphate. 4-Amino-5-hydroxymethyl-2-methylpyrimidine diphosphate + 2-(2-Carboxy-4-methylthiazol-5-yl)ethyl phosphate <=> Thiamin monophosphate + Diphosphate + CO2 (R10712, EC 2.5.1.3); catalysed by thiamine-phosphate diphosphorylase / hydroxyethylthiazole kinase (THI6, K14154). Genes: budding yeast THI6.
6) Thiamin monophosphate => Thiamine. Thiamin monophosphate + H2O <=> Thiamine + Orthophosphate (R02135, EC 3.1.3.1, 3.1.3.100, 3.1.3.2).
7) Thiamine => Thiamin diphosphate. ATP + Thiamine <=> AMP + Thiamin diphosphate (R00619, EC 2.7.6.2); catalysed by thiamine pyrophosphokinase (thiN, TPK1, K00949). Genes: human TPK1; budding yeast THI80; Arabidopsis TPK1, TPK2.

## Required orthologs, block by block
1) cysteine-dependent adenosine diphosphate thiazole synthase (THI4, THI1, K03146)
2) pyrimidine precursor biosynthesis enzyme (THI5, K18278)
3) hydroxymethylpyrimidine/phosphomethylpyrimidine kinase / thiaminase (THI20, K00877)
4) thiamine-phosphate diphosphorylase / hydroxyethylthiazole kinase (THI6, K14154)
5) a step with no known enzyme
6) thiamine pyrophosphokinase (thiN, TPK1, K00949)

## Logical definition
K03146 K18278 K00877 K14154 -- K00949

## Organisms with the complete set
  94 genomes: Fungi 94
  Including Saccharomyces cerevisiae (budding yeast)

## Pathways
  Thiamine metabolism (map00730)
  Metabolic pathways (map01100)
  Biosynthesis of cofactors (map01240)

## References
  Kowalska E and Kozik A. The genes and enzymes involved in the biosynthesis of thiamin and thiamin diphosphate in yeasts. Cell Mol Biol Lett 13:271-82 (2008) doi:10.2478/s11658-007-0055-5
